Compound: (4S,5S)-(+)-Germacrone 4,5-epoxide
KEGG compound C17489

Properties
  Formula: C15H22O2
  Exact mass: 234.1620
  Mol weight: 234.33

Cross-references
  PubChem: 96023835
  ChEBI: 81127
  KNApSAcK: C00012069
  J-GLOBAL: J503.850B
